Pathway: glycine biosynthesis
Organism: Phocaeicola vulgatus (strain ATCC 8482 / DSM 1447 / JCM 5826 / CCUG 4940 / NBRC 14291 / NCTC 11154) (Bacteroides vulgatus)

Class: Amino-acid biosynthesis

Sub-pathway: glycine from L-serine
Step 1 of 1: Serine hydroxymethyltransferase, gene glyA (BVU_3341), UniProt A6L5K3, EC 2.1.2.1
  (6R)-5,10-methylene-5,6,7,8-tetrahydrofolate + glycine + H2O = (6S)-5,6,7,8-tetrahydrofolate + L-serine [RHEA:15481]
  Cofactors: pyridoxal 5'-phosphate
  Location: Cytoplasm
  Function: Catalyzes the reversible interconversion of serine and glycine with tetrahydrofolate (THF) serving as the one-carbon carrier. This reaction serves as the major source of one-carbon groups required for the biosynthesis of purines, thymidylate, methionine, and other important biomolecules. Also exhibits THF-independent aldolase activity toward beta-hydroxyamino acids, producing glycine and aldehydes, via a retro-aldol mechanism.
  Evidence for the pathway: by sequence model
